Organism: Alkalihalophilus pseudofirmus (strain ATCC BAA-2126 / JCM 17055 / OF4) (Bacillus pseudofirmus)

Sub-pathway: heme A from heme O
Step 1 of 1: Heme A synthase, gene ctaA (BpOF4_00930), UniProt Q04443, EC 1.17.99.9
  Fe(II)-heme o + 2 A + H2O => Fe(II)-heme a + 2 AH2 [RHEA:63388]
  Cofactors: heme b
  Location: Cell membrane; Multi-pass membrane protein
  Function: Catalyzes the conversion of heme O to heme A by two successive hydroxylations of the methyl group at C8. The first hydroxylation forms heme I, the second hydroxylation results in an unstable dihydroxymethyl group, which spontaneously dehydrates, resulting in the formyl group of heme A.
  Evidence for the pathway: by sequence model

Pathway: heme A biosynthesis (porphyrin-containing compound metabolism) in Alkalihalophilus pseudofirmus (strain ATCC BAA-2126 / JCM 17055 / OF4) (Bacillus pseudofirmus).
